Organism: Homo sapiens
Source: iPTMnet

Substrates (phosphorylation sites) (6):
- SLC12A5 (solute carrier family 12 member 5): T1030 (UniProt); T929 (UniProt); PMID 19665974
- SLC12A6 (solute carrier family 12 member 6): T1048 (UniProt); T991 (UniProt); PMID 19665974
- PAK1 (p21 (RAC1) activated kinase 1): T84 (HPRD); T84 (neXtProt); T84 (SIGNOR); PMID 14707132
- SLC12A1 (solute carrier family 12 member 1): S91 (UniProt); T100 (UniProt); T105 (UniProt); PMID 21321328
- SLC12A3 (solute carrier family 12 member 3): T60 (SIGNOR); S91 (UniProt); T46 (UniProt); T55 (UniProt); T60 (UniProt); PMID 18270262
- SLC12A2 (solute carrier family 12 member 2): T203 (HPRD); T207 (HPRD); T212 (HPRD); T203 (SIGNOR); T207 (SIGNOR); T212 (SIGNOR); T203 (UniProt); T207 (UniProt); T212 (UniProt); PMID 16669787, 12145304, 12145305

Enzyme: OXSR1 (oxidative stress responsive kinase 1)
